Relations of Homo sapiens WAC in Comparative Toxicogenomics Database, through Pathway Commons
Pathway Commons computed the links between genes from records about chemicals. Many just mean that two genes share a chemical or a treatment in the cited papers.

WAC has its expression controlled by NOG [PMID 27188386].
WAC has its state changed by AQP7 [PMID 11972053, 32406909]; AQP9 [PMID 11972053, 19341753, 32406909]; AS3MT [PMID 28537708, 32406909]; CTSL [PMID 23968587, 32406909]; GSTO1 [PMID 16930657, 32406909]; OGA; PNP [PMID 12928150, 19248796, 32406909]; SLCO1B1 [PMID 16479312, 32406909].
WAC is affected by CGP 52608 [PMID 28238834]; FR900359 [PMID 37730182]; N(alpha)-methyl-L-tryptophan [PMID 31054353]; all-trans-retinoic acid [PMID 23724009]; aristolochic acid A [PMID 33212167]; arsenite(3-) [PMID 23974009, 32406909]; benzo[a]pyrene diol epoxide I [PMID 19150397, 20018196, 26238291]; bisphenol A [PMID 30903817, 31601247]; caffeine [PMID 35688186]; coumarin [PMID 35688186]; cyclosporin A [PMID 20106945, 25562108]; dorsomorphin [PMID 27188386]; doxorubicin [PMID 29803840]; enzyme inhibitor [PMID 23301498]; formaldehyde [PMID 20655997]; ivermectin [PMID 32959892]; methyl methanesulfonate [PMID 23649840]; methylmercury chloride [PMID 28001369]; phenobarbital [PMID 19159669]; trichostatin A [PMID 24935251, 26272509, 27188386]; valproic acid [PMID 21427059, 23179753, 24383497, 24935251, 25979313, 26272509 and 3 more].
WAC is in a complex with G3BP1; RORA.